Akr7a5 (MGI:MGI:107796)
Organism: Mus musculus
Type: Gene Ontology causal activity model

Other statements:
- Akr7a5 (located in mitochondrion (part of brain)) [high throughput direct assay: PMID 14651853]
- Akr7a5 (located in mitochondrion (part of heart)) [high throughput direct assay: PMID 14651853]
- Akr7a5 (located in mitochondrion (part of liver)) [high throughput direct assay: PMID 14651853]
- Akr7a5 (located in mitochondrion (part of metanephros)) [high throughput direct assay: PMID 14651853]
- Akr7a5 (located in mitochondrion) [high throughput direct assay: PMID 18614015]